MNXR117035: 16S rRNA:m1A1408 methyltransferase

Reaction: S-adenosyl-L-homocysteine + N1-methyladenine1408 in 16S rRNA + H(+) = S-adenosyl-L-methionine + adenine1408 in 16S rRNA
Mass and charge balanced.
Compounds:
- S-adenosyl-L-homocysteine (MNXM1102167; chebi:57856), C14H20N6O5S, charge 0, SMILES NC1=NC=NC2=C1N=CN2[C@@H]1O[C@H](CSCC[C@H]([NH3+])C(=O)[O-])[C@@H](O)[C@H]1O
- N1-methyladenine1408 in 16S rRNA (MNXM14038; metacycM:16S-rRNA-N1-methyladenine1408), C11H13N5O10P2*2, charge -2, SMILES [*]OP(=O)([O-])OC[C@H]1O[C@@H](N2C=NC3=C2N=CN(C)C3=N)[C@H](O)[C@@H]1OP(=O)([O-])O[*]
- H(+) (MNXM1; mnx:PROTON), H, charge 1, SMILES [H+]
- S-adenosyl-L-methionine (MNXM1363767; chebi:59789), C15H23N6O5S, charge 1, SMILES C[S+](CC[C@H]([NH3+])C(=O)[O-])C[C@H]1O[C@@H](N2C=NC3=C2N=CN=C3N)[C@H](O)[C@@H]1O
- adenine1408 in 16S rRNA (MNXM14028; metacycM:16S-rRNA-adenine1408), C10H11N5O10P2*2, charge -2, SMILES [*]OP(=O)([O-])OC[C@H]1O[C@@H](N2C=NC3=C(N)N=CN=C32)[C@H](O)[C@@H]1OP(=O)([O-])O[*]
EC numbers: 2.1.1.180 (16S rRNA (adenine(1408)-N(1))-methyltransferase)

The same reaction in each source database:
- MetaCyc RXN-11595: S-adenosyl-L-methionine + adenine1408 in 16S rRNA => N1-methyladenine1408 in 16S rRNA + S-adenosyl-L-homocysteine + H+
- ModelSEED rxn21977 (16S rRNA:m1A1408 methyltransferase; 16S rRNA (adenine1408-N1)-methyltransferase; 16S rRNA m1A1408 methyltransferase; KamB; NpmA; RXN-11595.c; S-adenosyl-L-methionine:16S rRNA (adenine1408-N1)-methyltransferase; kanamycin-apramycin resistance methylase): S-Adenosyl-L-methionine + 16S-rRNA-adenine1408 = S-Adenosyl-homocysteine + H+ + 16S-rRNA-N1-methyladenine1408
